One subsystem of Recon3D, a genome-scale metabolic model of Homo sapiens, version 3.01: 6 reactions and 7 genes.

- Proton + Nicotinamide Adenine Dinucleotide Phosphate - Reduced + Desmosterol -> Nicotinamide Adenine Dinucleotide Phosphate + Cholesterol in the endoplasmic reticulum. Desmosterol Reductase, encoded by DHCR24. PMID 17015489, 18216769, 6833883, 11229876, 12121718. Enterocytes stand next to liver in endogenous cholesterol synthesis. in rats they provide 25% of bodys cholesterol. the crypt epithelial cells synthesize maximum cholesterol when compared to other parts of the GI tract (PMCID: PMC292609). Reactions till farnesyl pyrophosphate operates in cytosol, however, further steps including squalene synthase operates in E.R (Harpers illustrated Biochemistry (2009) 28th edition, Lange medical publications, chapter 26, page 224-227). all the cholesterol synthesis enzymes have also been found in peroxisomes (PMID: 12121718), no evidence for enterocyte sub-ce
- 2 Proton + 2 Nicotinamide Adenine Dinucleotide Phosphate - Reduced + Hydroxymethylglutaryl Coenzyme A -> 2 Nicotinamide Adenine Dinucleotide Phosphate + Coenzyme A + (R)-Mevalonate in the cytosol. Hydroxymethylglutaryl Coenzyme A Reductase (Ir) in Cytosol, encoded by HMGCR. PMID 17015489, 18216769, 6833883, 11229876. Enterocytes stand next to liver in endogenous cholesterol synthesis. in rats they provide 25% of bodys cholesterol. the crypt epithelial cells synthesize maximum cholesterol when compared to other parts of the GI tract (PMCID: PMC292609). enzyme is located in E.R. but has catalytic site facing the cytosol (D.S. Sheriff (2004) Medical biochemistry, 1st edition Jaypee brothers Medical publishers pvt ltd page 502).
- Adenosine Triphosphate + (R)-Mevalonate -> Proton + Adenosine Diphosphate + (R)-5-Phosphonatomevalonate in the cytosol. Mevalonate Kinase (ATP) Cytosol, encoded by MVK. PMID 17015489, 18216769, 6833883, 11229876, 12121718. Enterocytes stand next to liver in endogenous cholesterol synthesis. in rats they provide 25% of bodys cholesterol. the crypt epithelial cells synthesize maximum cholesterol when compared to other parts of the GI tract (PMCID: PMC292609). Reactions till farnesyl pyrophosphate operates in cytosol, however, further steps including squalene synthase operates in E.R (Harpers illustrated Biochemistry (2009) 28th edition, Lange medical publications, chapter 26, page 224-227). all the cholesterol synthesis enzymes have also been found in peroxisomes (PMID: 12121718), no evidence for enterocyte sub-ce
- Adenosine Triphosphate + (R)-5-Phosphonatomevalonate -> Adenosine Diphosphate + (R)-5-Diphosphomevalonate in the cytosol. Phosphomevalonate Kinase, Cytosol, encoded by PMVK. PMID 17015489, 18216769, 6833883, 11229876, 12121718. Enterocytes stand next to liver in endogenous cholesterol synthesis. in rats they provide 25% of bodys cholesterol. the crypt epithelial cells synthesize maximum cholesterol when compared to other parts of the GI tract (PMCID: PMC292609). Reactions till farnesyl pyrophosphate operates in cytosol, however, further steps including squalene synthase operates in E.R (Harpers illustrated Biochemistry (2009) 28th edition, Lange medical publications, chapter 26, page 224-227). all the cholesterol synthesis enzymes have also been found in peroxisomes (PMID: 12121718), no evidence for enterocyte sub-ce
- Adenosine Triphosphate + (R)-5-Diphosphomevalonate -> Adenosine Diphosphate + Orthophosphate + Carbon Dioxide + Isopentenyl Diphosphate in the cytosol. Diphosphomevalonate Decarboxylase, Cytosol, encoded by MVD. PMID 17015489, 18216769, 6833883, 11229876, 12121718. Enterocytes stand next to liver in endogenous cholesterol synthesis. in rats they provide 25% of bodys cholesterol. the crypt epithelial cells synthesize maximum cholesterol when compared to other parts of the GI tract (PMCID: PMC292609). Reactions till farnesyl pyrophosphate operates in cytosol, however, further steps including squalene synthase operates in E.R (Harpers illustrated Biochemistry (2009) 28th edition, Lange medical publications, chapter 26, page 224-227). all the cholesterol synthesis enzymes have also been found in peroxisomes (PMID: 12121718), no evidence for enterocyte sub-ce
- Isopentenyl Diphosphate <-> Dimethylallyl Diphosphate in the cytosol. Isopentenyl-Diphosphate D-Isomerase (EC 5.3.3.2), encoded by IDI1 or IDI2. PMID 17015489, 18216769, 6833883, 11229876, 12121718. Enterocytes stand next to liver in endogenous cholesterol synthesis. in rats they provide 25% of bodys cholesterol. the crypt epithelial cells synthesize maximum cholesterol when compared to other parts of the GI tract (PMCID: PMC292609). Reactions till farnesyl pyrophosphate operates in cytosol, however, further steps including squalene synthase operates in E.R (Harpers illustrated Biochemistry (2009) 28th edition, Lange medical publications, chapter 26, page 224-227). all the cholesterol synthesis enzymes have also been found in peroxisomes (PMID: 12121718), no evidence for enterocyte sub-ce

Subsystem: Squalene and cholesterol synthesis